(7R,11S,16S)-7-hydroxy-ent-kauran-11,16-epoxy-19-oate (cpd47916) in ModelSEED biochemistry

formula C20H29O4, charge -1, mass 333.447; SMILES CC12C[C@]34C[C@H]1C(C[C@H]3[C@]1(C)CCC[C@@](C)(C(=O)[O-])[C@H]1C[C@H]4O)O2; InChIKey DCXZKPKWMUBGPY-JUPFJSEPSA-M

MetaCyc CPD-23580

Consumed in:
- ATP + H+ + (7R,11S,16S)-7-hydroxy-ent-kauran-11,16-epoxy-19-oate <=> PPi + (7R,11S,16S)-7-hydroxy-ent-kauran-11,16-epoxy-19-oyl-AMP (rxn57917)
- NADP + (7R,11S,16S)-7-hydroxy-ent-kauran-11,16-epoxy-19-oate <=> NADPH + H+ + (11S,16S)-7-oxo-ent-kauran-11,16-epoxy-19-oate (rxn60616)